Causal activity model. Organism: Danio rerio.

1. activity of gemin5 [mutant phenotype: PMID 32218991]
   is causally upstream of or within tissue regeneration [mutant phenotype: PMID 32218991]
2. activity of ddx20 [mutant phenotype: PMID 32218991]
   is causally upstream of or within tissue regeneration [mutant phenotype: PMID 32218991]
3. activity of smn1 [mutant phenotype: PMID 32218991]
   is causally upstream of or within tissue regeneration [mutant phenotype: PMID 32218991]
Other statements:
- ddx20
- gemin5
- molecular_function
- smn1
- tissue regeneration

Gene products: ddx20, gemin5, smn1

Model: ZDB-PUB-200403-198 gemin5 ddx20 smn1 Drer